(6Z,9Z,12Z)-octadecatrienoate + O2 = 10-hydroperoxy-(6Z,8E,12Z)-octadecatrienoate
Rhea reaction RHEA:43476

Left side:
- (6Z,9Z,12Z)-octadecatrienoate [γ-linolenate]: CHEBI:32391; formula C18H29O2, charge -1; SMILES CCCCC/C=C\C/C=C\C/C=C\CCCCC(=O)[O-]
- O2 [dioxygen]: CHEBI:15379; formula O2, charge 0; SMILES O=O
Right side:
- 10-hydroperoxy-(6Z,8E,12Z)-octadecatrienoate [10-HPO(6,8,12)TrE(1−)]: CHEBI:83342; formula C18H29O4, charge -1; SMILES CCCCC/C=C\CC(/C=C/C=C\CCCCC(=O)[O-])OO
Reaction SMILES (left to right): CCCCC/C=C\C/C=C\C/C=C\CCCCC(=O)[O-].O=O>>CCCCC/C=C\CC(/C=C/C=C\CCCCC(=O)[O-])OO
Status: approved, chemically balanced.
General form of 1 reaction(s):
- (6Z,9Z,12Z)-octadecatrienoate + O2 = 10R-hydroperoxy-(6Z,8E,12Z)-octadecatrienoate (RHEA:41340)

Enzymes curated in Swiss-Prot (3 proteins, 3 organisms):
- Homo sapiens (Human): ALOX12B, Arachidonate 12-lipoxygenase, 12R-type (O75342; physiological direction left-to-right; experimental; PMID:9837935)
- Mus musculus (Mouse): Alox12b, Arachidonate 12-lipoxygenase, 12R-type (O70582; physiological direction left-to-right; by similarity)
- Rattus norvegicus (Rat): Alox12b, Arachidonate 12-lipoxygenase, 12R-type (Q2KMM4; physiological direction left-to-right; by similarity)

Literature: PMID:9837935
